Pathway figure: Gene pathways revealed by comprehensive genomic profiling
Paper: Comprehensive genomic profiling in diabetic nephropathy reveals the predominance of proinflammatory pathways. K. J. Kelly, et al. Physiol Genomics. 2013 Aug 15;45(16):710-719. PMC3742913, Fig. 5
Automatic matches of the figure's words to Homo sapiens gene names (unchecked): CASP3, MYD88, PREX1, CCR1, TLR4, NCF2, APAF1, CASP8, CASP4, FADD, TLR6, CCR2, CCR3, SYK, CASP2, CASP9, VAV1, CCR4, CCR5, FGR, IRF4, CCR7, CASP1, CXCR4, CXCR3, CCR9, STAT3, TRADD, IL16, HCK, TNF, KLF11, IRAK2, IRAK1, CAT, TRAF2, CXCL6, CXCL10, IL24, CXCL16, TRAF6, ESR1, VDAC1, CXCL1, CXCL17, SP1, ICAM1, CXCL12, SOD1, PARP1, MMP2, CD4, LCK, JAK1, AK3, LIF, JAK2, OSM, IL9, IL6, SMAD3, IRS2, JAK3, IL4, IL4R, SOCS3, STAT6, CD247, SOCS1, TGFBR2, IL2, IRF1, IRAK4, SMAD5, HRAS, IFNE, TGFBR1, PLK1, RUNX3, EGR1, BMP1, CDK4, FOXO3, STAT2, SRC, SMAD1, IRF5, RUNX1, ITGA5, RUNX2, TIMP2, CD44, FHL2, ITGB1, MMP16, MMP14, FN1, MMP12

Caption: Gene pathways revealed by comprehensive genomic profiling. The most significantly (P < 1 × 10−8) altered pathway in RNA-seq data is proinflammatory, and it was divided in 4 parts to facilitate visualization (A–D). Upregulated mRNAs are in red, downregulated in blue, and without significant change in black. Positive interactions are shown in green and negative in blue. Boxes contain proinflammatory transcripts, and ovals profibrotic transcripts. The pathways are interrelated as shown in E. For example, the apoptotic mediator Traf6 is found in B and D; TGF-βR is in B, C, and D. Pathway A shows increases in G protein-coupled receptors that amplify inflammation by increasing damaging mediators, such as neutrophil cytosolic factor 2 (NCF2), which promotes superoxide production. Both catalase and superoxide dismutase are suppressed in our data, which would result in tissue damage. In pathway B, increases in both traditional (TNF receptor 1 and 2) and less-well-investigated (e.g., IL24) proinflammatory mediators are related to apoptosis and fibrosis. TGF-βR upregulation (C) amplifies the inflammatory response (with increases in IFN-γR) and increases in transcription factors that drive collagen synthesis. Alterations in p21 lower cyclin expression that causes cell cycle arrest as shown in pathway D. The alterations in transcription factors (for example SP1) are also related to increases in collagen and fibronectin as well as matrix metalloproteinases that break down connective tissue.
